Type: synthetic organic

Targets:
epidermal growth factor receptor [EGFR] (inhibitor, inhibition; pIC50 7.6; human; PMID 35446588)
epidermal growth factor receptor [EGFR] (inhibitor, inhibition; pIC50 7.8; human; PMID 35446588)

Ligand: compound 18j [PMID: 35446588]